# puromycin biosynthesis protein Pur3
KEGG ortholog K12634
Symbol: pur3

[Reactions catalysed]
N-Acetyl-O-demethylpuromycin-5'-phosphate <=> N-Acetyl-O-demethylpuromycin (R05675)

[Pathways]
Biosynthesis of various antibiotics (map00998)
Metabolic pathways (map01100)
Biosynthesis of secondary metabolites (map01110)

[Modules]
Puromycin biosynthesis, ATP => puromycin (M00889)

[References]
Sanchez MB et al. The pur3 gene from the pur cluster encodes a monophosphatase essential for puromycin biosynthesis in Streptomyces. FEBS Lett 580:1807-11 (2006) doi:10.1016/j.febslet.2006.02.037
